Katna1 (MGI:MGI:1344353)
Organism: Mus musculus
Type: Gene Ontology causal activity model

Annotated activities:
- Katna1 has ATP hydrolysis activity [direct assay: PMID 10445032]
- Katna1 has dynein complex binding [direct assay: PMID 16203747]
- Katna1 acts causally upstream of or within microtubule bundle formation [genetic interaction: PMID 20530212]
- Katna1 acts causally upstream of or within microtubule severing [genetic interaction: PMID 20530212]
- Katna1 acts causally upstream of or within neuron migration (results in movement of granule cell) [mutant phenotype: PMID 16203747]
- Katna1 acts causally upstream of or within cytoplasmic microtubule organization [direct assay: PMID 15944385]
- Katna1 acts causally upstream of or within intracellular protein localization [physical interaction: PMID 10445032]
- Katna1 has protein binding; input Katnb1 [physical interaction: PMID 16203747]
- Katna1 has protein binding; input Ndel1 [physical interaction: PMID 16203747]
Other statements:
- Katna1 (located in axon (part of dorsal root ganglion; part of neuron)) [direct assay: PMID 15944385]
- Katna1 (located in axon (part of neuron; part of trigeminal nerve)) [direct assay: PMID 15944385]
- Katna1 (located in centrosome (part of brain)) [direct assay: PMID 16203747]
- Katna1 (located in lipid droplet) [direct assay: PMID 10445032]
- Katna1 (located in nucleus) [direct assay: PMID 10445032]
- Katna1 (located in plasma membrane) [direct assay: PMID 10445032]